2-deoxy-D-ribose 1-phosphate degradation in Kosmotoga olearia (strain ATCC BAA-1733 / DSM 21960 / TBF 19.5.1)

Class: Carbohydrate degradation

Sub-pathway: D-glyceraldehyde 3-phosphate and acetaldehyde from 2-deoxy-alpha-D-ribose 1-phosphate
Step 1 of 2: Phosphopentomutase, gene deoB (Kole_0045), UniProt C5CHD5, EC 5.4.2.7
  2-deoxy-alpha-D-ribose 1-phosphate = 2-deoxy-D-ribose 5-phosphate [RHEA:27658]
  alpha-D-ribose 1-phosphate = D-ribose 5-phosphate [RHEA:18793]
  Cofactors: Mn(2+)
  Location: Cytoplasm
  Function: Isomerase that catalyzes the conversion of deoxy-ribose 1-phosphate (dRib-1-P) and ribose 1-phosphate (Rib-1-P) to deoxy-ribose 5-phosphate (dRib-5-P) and ribose 5-phosphate (Rib-5-P), respectively.
  Evidence for the pathway: by sequence model
